A KEGG ortholog group

Reactions catalysed
* Coenzyme F420 + Hydrogen <=> Reduced coenzyme F420 (R03025)

Pathways
* Methane metabolism (map00680)
* Metabolic pathways (map01100)
* Microbial metabolism in diverse environments (map01120)

This ortholog is coenzyme F420 hydrogenase subunit delta.
KEGG ortholog K00442
Symbol: frhD

Cross-references
* COG: COG0680

References
* Alex LA et al. Cloning, sequence determination, and expression of the genes encoding the subunits of the nickel-containing 8-hydroxy-5-deazaflavin reducing hydrogenase from Methanobacterium thermoautotrophicum delta H. Biochemistry 29:7237-44 (1990) PMID:2207102
